Left side:
- (5S)-hydroperoxy-(6E,8Z,11Z,14Z)-eicosatetraenoate [5(S)-HPETE(1−)]: CHEBI:57450; formula C20H31O4, charge -1; SMILES CCCCC/C=C\C/C=C\C/C=C\C=C\[C@H](CCCC(=O)[O-])OO
Right side:
- leukotriene A4 [leukotriene A4(1−)]: CHEBI:57463; formula C20H29O3, charge -1; SMILES CCCCC/C=C\C/C=C\C=C\C=C\[C@@H]1O[C@H]1CCCC(=O)[O-]
- H2O [water]: CHEBI:15377; formula H2O, charge 0; SMILES O
Reaction SMILES (left to right): CCCCC/C=C\C/C=C\C/C=C\C=C\[C@H](CCCC(=O)[O-])OO>>CCCCC/C=C\C/C=C\C=C\C=C\[C@@H]1O[C@H]1CCCC(=O)[O-].[H]O[H]
Status: approved, chemically balanced.

Enzymes curated in Swiss-Prot (4 proteins, 4 organisms):
- Homo sapiens (Human): ALOX5, Polyunsaturated fatty acid 5-lipoxygenase (P09917; physiological direction left-to-right; experimental; PMID:24282679, PMID:24893149, PMID:8631361)
- Mesocricetus auratus (Golden hamster): ALOX5, Polyunsaturated fatty acid 5-lipoxygenase (P51399; physiological direction left-to-right; by similarity)
- Mus musculus (Mouse): Alox5, Polyunsaturated fatty acid 5-lipoxygenase (P48999; physiological direction left-to-right; by similarity)
- Rattus norvegicus (Rat): Alox5, Polyunsaturated fatty acid 5-lipoxygenase (P12527; physiological direction left-to-right; by similarity)

Literature: PMID:24282679, PMID:8631361, PMID:3006030, PMID:24893149

These participants make up RHEA:17961: (5S)-hydroperoxy-(6E,8Z,11Z,14Z)-eicosatetraenoate = leukotriene A4 + H2O
Gene Ontology function: GO:0004051 arachidonate 5-lipoxygenase activity
Cross-references: Reactome R-HSA-266051.4; MetaCyc RXN-8647; KEGG R03058
Comment: RHEA:17961 part of RHEA:32307
